NPIPP1 (Homo sapiens): relations recorded in Comparative Toxicogenomics Database

NPIPP1 is affected by acrylamide [PMID 32763439]; sodium arsenite [PMID 34032870].